# Solute carrier family 12 member 3 (gene SLC12A3, UniProt P55017, HMDBP03099, locus 16q13); also called Na-Cl symporter, Thiazide-sensitive sodium-chloride cotransporter

Organism: Homo sapiens
Location: Membrane; Multi-pass membrane protein
General function: Involved in transport
Specific function: Electrically silent transporter system. Mediates sodium and chloride reabsorption
Domains: AA_permease (PF00324), AA_permease_N (PF08403)

## Associated metabolites
Calcium; Chloride ion; Sodium; Hydrochlorothiazide; Bendroflumethiazide (PMID 11752352, 10894798, 18216144); Metolazone (PMID 11752352); Benzthiazide (PMID 17139284, 17016423); Chlorothiazide (PMID 11014932, 11456284, 12515852, 15069170, 15283765); Diazoxide (PMID 17139284, 17016423); Polythiazide (PMID 11752352, 10894798, 12217863); Quinethazone (PMID 20528637, 19474192, 12538756, 19636250)

## Pathways
Amiloride Action Pathway (SMP00133); Bendroflumethiazide Action Pathway (SMP00090); Blue diaper syndrome (SMP00583); Bumetanide Action Pathway (SMP00088); Chlorothiazide Action Pathway (SMP00078); Chlorthalidone Action Pathway (SMP00122); Cyclothiazide Action Pathway (SMP00103); Cystinuria (SMP00723); Eplerenone Action Pathway (SMP00135); Ethacrynic Acid Action Pathway (SMP00097); Furosemide Action Pathway (SMP00115); Glucose Transporter Defect (SGLT2) (SMP00184); Hartnup Disorder (SMP00189); Hydrochlorothiazide Action Pathway (SMP00100); Hydroflumethiazide Action Pathway (SMP00108); Iminoglycinuria (SMP00193); Indapamide Action Pathway (SMP00110); Kidney Function (SMP00483); Lysinuric Protein Intolerance (SMP00197); Lysinuric protein intolerance (LPI) (SMP00585); Methyclothiazide Action Pathway (SMP00081); Metolazone Action Pathway (SMP00105); Polythiazide Action Pathway (SMP00080); Quinethazone Action Pathway (SMP00091); Spironolactone Action Pathway (SMP00134); Torsemide Action Pathway (SMP00118); Triamterene Action Pathway (SMP00132); Trichlormethiazide Action Pathway (SMP00121)

## Gene Ontology
Component: membrane part; integral to membrane; intrinsic to membrane; membrane; cell part
Function: anion:cation symporter activity; anion transmembrane transporter activity; cation:chloride symporter activity; ion transmembrane transporter activity; substrate-specific transmembrane transporter activity; transporter activity; transmembrane transporter activity
Process: chloride transport; establishment of localization; transport; ion transport; sodium ion transport; monovalent inorganic cation transport; transmembrane transport; cation transport; anion transport; inorganic anion transport

## References
PMID 15616553, PMID 8528245, PMID 8812482, PMID 8900229, PMID 8954067, PMID 9734597, PMID 10988270, PMID 10616841, PMID 11168953, PMID 11940055, PMID 12008755, PMID 12112667, PMID 15069170, PMID 15687331, PMID 16429844, PMID 17654016, PMID 17873326, PMID 17885550